ATP:beta-L-fucose 1-phosphotransferase
KEGG reaction R13637

## Equation
ATP + beta-L-Fucopyranose <=> ADP + L-Fucose 1-phosphate

## Substrate-product pairs
- L-Fucose 1-phosphate / beta-L-Fucopyranose (RC00078)

## Enzymes
- fucokinase (EC 2.7.1.52)

## Orthologs
- fucokinase (FUK, K05305): human FCSK
- fucokinase / fucose-1-phosphate guanylyltransferase (FKGP, fkp, K25314): Arabidopsis FKGP
- arabinokinase / fucokinase / arabinose-1-phosphate guanylyltransferase / fucose-1-phosphate guanylyltransferase (AFKP80, K25315)
